Predicted potential drug targets using the PMH plus metabolic network

Organism: Plasmodium falciparum 3D7
Source: Malaria Parasite Metabolic Pathways (MPMP)

Proteins in the map:
- PF3D7_0605600: nucleoside diphosphate kinase, putative
- PF3D7_0910400: selenide water dikinase, putative
- PF3D7_1414600: mRNA-capping enzyme subunit alpha
- PF3D7_0219500: pseudouridine synthase, putative
- PF3D7_1227900: RNA pseudouridylate synthase, putative
- PF3D7_0914000: pseudouridylate synthase, putative
- PF3D7_0628000: 6-pyruvoyltetrahydropterin synthase
- PF3D7_1332600: DNA-(apurinic or apyrimidinic site) lyase 1
- PF3D7_0305600
- PF3D7_0917100: N-glycosylase/DNA lyase, putative
- PF3D7_0614800
- PF3D7_1364900
- PF3D7_1005000: methionine--tRNA ligase, putative
- PF3D7_1442300: tRNA import protein tRIP
- PF3D7_1251700: tryptophanyl-tRNA synthetase, putative tryptophan--tRNA ligase, putative
- PF3D7_1232000: phenylalanine--tRNA ligase
- PF3D7_0211800
- PF3D7_0509600
- PF3D7_0514300: aspartate--tRNA ligase, putative
- PF3D7_1350100
- PF3D7_0215300: acyl-CoA synthetase

Category: Drug > Mode of action
